Mamdc2 (MGI:MGI:1918988)
GO-CAM causal activity model. Organism: Mus musculus.

Annotated activities:
- Mamdc2 has glycosaminoglycan binding [direct assay: PMID 18757743]
Other statements:
- Mamdc2 (located in extracellular matrix) [direct assay: PMID 18757743]
- Mamdc2 (located in interstitial matrix (part of cartilage)) [direct assay: PMID 18757743]